Caption: Interplay between Ca2+ and radiation-induced oxidative stress [extensively reviewed in Decrock et al. ()]. Irradiation increases the intracellular Ca2+ level (oscillations or single transient changes occurring within minutes to days after irradiation). Radiation-induced ATP release by irradiated cells can activate ATP-gated P2X receptor cation channels (P2X receptors) present on the cell membrane, thus allowing Ca2+ entry into the cell. It can also activate P2Y receptors that have been identified as phospholipase C activators. Ca2+ can also be released from the ER through calcium-induced calcium release mechanisms that involve IP3Rs or RyRs. IP3 is produced (with diacylglycerol) during hydrolysis of phosphatidylinositol 4,5-bisphosphate (PIP2) by phospholipase C. Phospholipase C is activated by Ca2+, GPCRs, ROS, RNS, receptor and nonreceptor tyrosine kinase (e.g., HER1 and 3). Ca2+ can activate ion channels and binds to calmodulin before activation of the serine/threonine protein phosphatase calcineurin. Ca2+ can also activate protein kinase C that in turn activates, by phosphorylation, the MAPK pathway and phospholipase A2, at the origin of COX-2 activity modulation. It can activate transcription factors (NF-κB, AP1) that promote various downstream pathways (iNOS, COX-2). Released Ca2+ can also be taken up by mitochondria via VDAC and MCU and modulation by the ER-mitochondria-tethering proteins GRP75 (mitochondrial heat shot protein HSP70) and MFN 1 and 2 (involved in mitochondrial fusion). The increase in mitochondrial Ca2+ level is accompanied by ROS, an RNS increase, mtDNA damage, altered ATP synthesis, mitochondrial depolarization, and release of cytochrome C and caspase 3 that will amplify IP3R activity. COX-2, cyclooxygenase-2; GPCRs, G-protein-coupled receptors; iNOS, inducible nitric oxide synthase; IP3, inositol trisphosphate; IP3Rs, IP3 receptors; MAPK, mitogen-activated protein kinase; MCU, mitochondrial Ca2+ uniporter; MFN, mitofusin; NF-κB, nuclear factor kappa B; RyRs, ryanodine receptors; VDAC, voltage-dependent anion channel. To see this illustration in color, the reader is referred to the web version of this article at www.liebertpub.com/ars
Paper: Targeted and Off-Target (Bystander and Abscopal) Effects of Radiation Therapy: Redox Mechanisms and Risk/Benefit Analysis. Jean-Pierre Pouget, et al. Antioxid Redox Signal. 2018 Nov 20;29(15):1447-1487. PMC6199630, FIG. 11.
Pathway figure: Targeted and Off-Target (Bystander and Abscopal) Effects of Radiation Therapy: Redox Mechanisms and Risk/Benefit Analysis
